Compound: 2-Nitroestra-1,3,5(10)-triene-3,17beta-diol
KEGG compound C15007
Also called: 2-Nitroestradiol

## Properties
- Formula: C18H23NO4
- Exact mass: 317.1627
- Mol weight: 317.3795

## Cross-references
- PubChem: 17396004
- ChEBI: 79530
- NIKKAJI: J893.840G
